MNXR99782: reaction in the MetaNetX namespace

Reaction: UDP + Lndl4n4m2masn = UDP-alpha-D-galactose + Ndl4n4m2masn
Not balanced or not checked.
Compounds:
- UDP (MNXM1102128; chebi:58223), C9H11N2O12P2, charge -3, SMILES O=C1C=CN([C@@H]2O[C@H](COP(=O)([O-])OP(=O)([O-])[O-])[C@@H](O)[C@H]2O)C(=O)N1
- Lndl4n4m2masn (MNXM164897; biggM:lndl4n4m2masn)
- UDP-alpha-D-galactose (MNXM1104754; chebi:66914), C15H22N2O17P2, charge -2, SMILES O=C1C=CN([C@@H]2O[C@H](COP(=O)([O-])OP(=O)([O-])O[C@H]3O[C@H](CO)[C@H](O)[C@H](O)[C@H]3O)[C@@H](O)[C@H]2O)C(=O)N1
- Ndl4n4m2masn (MNXM165003; biggM:ndl4n4m2masn)

The same reaction in each source database:
- BiGG G14N11g: H+ + UDP C9H11N2O12P2 + Lndl4n4m2masn[g] = UDPgalactose + Ndl4n4m2masn[g]
